Caption: A schematic diagram of intercellular communication in COC (10)A: Demonstrations connected pathways of metabolism and meiosis in COC, B: shows role of OSFs which can be transported by EVs or directly get into cumulus cells through the membrane fusionPPP: Pentose phosphate pathway; NADPH: Nicotinamide adenine dinucleotide phosphate; cAMP: Cyclic adenosine monophosphate; cGMP: Cyclic guanosine monophosphate; CDK1: Cyclin-dependent kinase 1; OSFs: Oocyte secreted factors; PRPP: phosphoribosyl pyrophosphate; PDE: phosphodiesterase; MPF: maturation promoting factor; ATP: Adenosine triphosphate
Paper: Assessment of Gene Expression on the Gap Junction Connexin of Cumulus Cells on Infertile Women With Polycystic Ovary Syndrome and Poor Ovarian Response: The Novel Role of Propranolol. Farideh Zafari Zangeneh, et al. J Family Reprod Health. 2025 Jun;19(2). PMC12377422, F2
Pathway figure: Assessment of Gene Expression on the Gap Junction Connexin of Cumulus Cells on Infertile Women With Polycystic Ovary Syndrome and Poor Ovarian Response: The Novel Role of Propranolol
